Pathway figure: Clostridium butyricum Alleviates Enterotoxigenic Escherichia coli K88-Induced Oxidative Damage Through Regulating the p62-Keap1-Nrf2 Signaling Pathway and Remodeling the Cecal Microbial Community
Paper: Clostridium butyricum Alleviates Enterotoxigenic Escherichia coli K88-Induced Oxidative Damage Through Regulating the p62-Keap1-Nrf2 Signaling Pathway and Remodeling the Cecal Microbial Community. Haihua Li, et al. Front Immunol. 2021;12:771826. PMC8660075, F10
Automatic matches of the figure's words to Homo sapiens gene names (unchecked): GTF2H1, SQSTM1, KHDRBS1, NUP62, DCTN4, KEAP1, GABPA, NFE2L2, TJP1, HMOX1, F11R

Caption: Diagram outlining the mechanism of CB on alleviating ETEC K88-induced oxidative damage.
